Acetyl-CoA biosynthesis in Corynebacterium glutamicum (strain R)

Class: Metabolic intermediate biosynthesis

Sub-pathway: acetyl-CoA from acetate
Step 1 of 2: Acetate kinase, gene ackA (cgR_2655), UniProt A4QHF4, EC 2.7.2.1
  acetate + ATP = acetyl phosphate + ADP [RHEA:11352]
  Cofactors: Mg(2+), Mn(2+)
  Location: Cytoplasm
  Evidence for the pathway: by sequence model
